Organism: Homo sapiens
Source: UniProt family, family

Members (6):
LRAT, PLAAT1, PLAAT2, PLAAT3, PLAAT4, PLAAT5

Category: H-rev107